Pathway: pentose phosphate pathway
Organism: Vibrio vulnificus (strain YJ016)

Class: Carbohydrate degradation

Member: Transketolase 1, gene tkt1 (VV2862), UniProt Q7MHK7, EC 2.2.1.1
  D-sedoheptulose 7-phosphate + D-glyceraldehyde 3-phosphate = aldehydo-D-ribose 5-phosphate + D-xylulose 5-phosphate [RHEA:10508]
  Cofactors: Mg(2+), Ca(2+), Mn(2+), Co(2+), thiamine diphosphate
  Evidence for the pathway: curator inference
Member: Transketolase 2, gene tkt2 (VVA1102), UniProt Q7MDD4, EC 2.2.1.1
  D-sedoheptulose 7-phosphate + D-glyceraldehyde 3-phosphate = aldehydo-D-ribose 5-phosphate + D-xylulose 5-phosphate [RHEA:10508] PMID:38145310, PMID:38767928
  Cofactors: Mg(2+), Ca(2+), Mn(2+), Co(2+), thiamine diphosphate
  Function: Catalyzes the transfer of a two-carbon ketol group from a ketose donor to an aldose acceptor, via a covalent intermediate with the cofactor thiamine pyrophosphate (PubMed:38145310, PubMed:38767928). Thus, catalyzes the reversible transfer of a two-carbon ketol group from sedoheptulose-7-phosphate to glyceraldehyde-3-phosphate, producing xylulose-5-phosphate and ribose-5-phosphate (PubMed:38145310, PubMed:38767928).
  Evidence for the pathway: curator inference

Sub-pathway: D-ribose 5-phosphate from D-ribulose 5-phosphate (non-oxidative stage)
Step 1 of 1: Ribose-5-phosphate isomerase A, gene rpiA (VV2850), UniProt Q7MHL9, EC 5.3.1.6
  aldehydo-D-ribose 5-phosphate = D-ribulose 5-phosphate [RHEA:14657]
  Evidence for the pathway: by sequence model

Sub-pathway: D-glyceraldehyde 3-phosphate and beta-D-fructose 6-phosphate from D-ribose 5-phosphate and D-xylulose 5-phosphate (non-oxidative stage)
Step 2 of 3: Transaldolase, gene tal (VVA1101), UniProt Q7MDD5, EC 2.2.1.2
  D-sedoheptulose 7-phosphate + D-glyceraldehyde 3-phosphate = D-erythrose 4-phosphate + beta-D-fructose 6-phosphate [RHEA:17053]
  Location: Cytoplasm
  Evidence for the pathway: by sequence model
